Organism: Histophilus somni (strain 2336) (Haemophilus somnus)

Sub-pathway: GMP from guanine
Step 1 of 1: Xanthine-guanine phosphoribosyltransferase, gene gpt (HSM_1894), UniProt B0UWV5, EC 2.4.2.-, 2.4.2.22
  guanine + 5-phospho-alpha-D-ribose 1-diphosphate => GMP + diphosphate [RHEA:25424]
  xanthine + 5-phospho-alpha-D-ribose 1-diphosphate => XMP + diphosphate [RHEA:10800]
  hypoxanthine + 5-phospho-alpha-D-ribose 1-diphosphate => IMP + diphosphate [RHEA:17973]
  Cofactors: Mg(2+)
  Location: Cell inner membrane; Peripheral membrane protein
  Evidence for the pathway: by sequence model

Pathway: GMP biosynthesis via salvage pathway (purine metabolism) in Histophilus somni (strain 2336) (Haemophilus somnus).
